Reaction: 4'-Carboxy-5'-Cholesta-8,24-Dien-3'-Ol (MNXM1092228) + NADP(+) (MNXM5) = CO2 (MNXM13) + zymosterone (MNXM733491) + NADPH (MNXM738702)
Not balanced or not checked.
Compounds:
- 4'-Carboxy-5'-Cholesta-8,24-Dien-3'-Ol (MNXM1092228; biggM:M00955)
- NADP(+) (MNXM5; chebi:58349), C21H25N7O17P3, charge -3, SMILES NC(=O)C1=CC=C[N+]([C@@H]2O[C@H](COP(=O)([O-])OP(=O)([O-])OC[C@H]3O[C@@H](N4C=NC5=C4N=CN=C5N)[C@H](OP(=O)([O-])[O-])[C@@H]3O)[C@@H](O)[C@H]2O)=C1
- CO2 (MNXM13; chebi:16526), CO2, charge 0, SMILES O=C=O
- zymosterone (MNXM733491; chebi:52386), C27H42O, charge 0, SMILES CC(C)=CCC[C@@H](C)[C@H]1CC[C@H]2C3=C(CC[C@]12C)[C@@]1(C)CCC(=O)C[C@@H]1CC3
- NADPH (MNXM738702; chebi:57783), C21H26N7O17P3, charge -4, SMILES NC(=O)C1=CN([C@@H]2O[C@H](COP(=O)([O-])OP(=O)([O-])OC[C@H]3O[C@@H](N4C=NC5=C4N=CN=C5N)[C@H](OP(=O)([O-])[O-])[C@@H]3O)[C@@H](O)[C@H]2O)C=CC1

The same reaction in each source database:
- BiGG: CO2 CO2 + H+ + Nicotinamide adenine dinucleotide phosphate - reduced + 5Alpha-Cholesta-8,24-Dien-3-One = Nicotinamide adenine dinucleotide phosphate + 4'-Carboxy-5'-Cholesta-8,24-Dien-3'-Ol

Names: 3Beta-Hydroxysteroid-4Alpha-Carboxylate 3-Dehydrogenase (Decarboxylating)

Source identifiers: BiGG HMR_1505
MetaNetX MNXR158416
